Isoshinanolone
KEGG compound C12343

Properties
- Formula: C11H12O3
- Exact mass: 192.0786
- Mol weight: 192.21

Cross-references
- PubChem: 582733
- ChEBI: 31733
- KNApSAcK: C00025312
- NIKKAJI: J17.226J
